polyethylene glycol 400
Rattus norvegicus, Comparative Toxicogenomics Database, MeSH C000595213

Effects on cell and tissue processes:
- polyethylene glycol 400 results in increased glutamate dehydrogenase (NADP+) activity, in Plasma (PMID 25959454)
